MetaCyc pathway: dTDP-3-acetamido-3,6-dideoxy-α-D-glucose biosynthesis

5 reactions in ModelSEED biochemistry, ordered through shared intermediates.

1. rxn01675 | dTTP:alpha-D-glucose-1-phosphate thymidylyltransferase | H+ + Glucose-1-phosphate + TTP <=> PPi + dTDPglucose | EC 2.7.7.24; dG'0 0.2 +/- 0.0 kcal/mol (openTECR)
2. rxn01997 | dTDPglucose 4,6-hydro-lyase | dTDPglucose => H2O + dTDP-4-oxo-6-deoxy-D-glucose | EC 4.2.1.46; dG'0 -9.4 +/- 0.8 kcal/mol (eQuilibrator)
3. rxn03806 | dTDP-4-dehydro-6-deoxy-alpha-D-glucopyranose:dTDP-3-dehydro-6-deoxy-alpha-D-glucopyranose isomerase | dTDP-4-oxo-6-deoxy-D-glucose <=> dTDP-3-oxo-6-deoxy-alpha-D-glucose | EC 5.3.2.4; dG'0 -3.0 +/- 0.5 kcal/mol (eQuilibrator)
4. rxn23191 | dTDP-3-amino-3,6-dideoxy-alpha-D-glucopyranose:2-oxoglutarate aminotransferase | 2-Oxoglutarate + dTDP-3-amino-3,6-dideoxy-alpha-D-glucopyranose <=> L-Glutamate + dTDP-3-oxo-6-deoxy-alpha-D-glucose | EC 2.6.1.89; dG'0 -6.7 +/- 0.6 kcal/mol (eQuilibrator)
5. rxn45218 | unnamed reaction | Acetyl-CoA + dTDP-3-amino-3,6-dideoxy-alpha-D-glucopyranose <=> CoA + H+ + dTDP-3-acetamido-3,6-dideoxy-alpha-D-glucopyranose | dG'0 -4.7 +/- 0.6 kcal/mol (eQuilibrator)

Classes: dTDP-sugar Biosynthesis; Sugar Nucleotide Biosynthesis; Sugar Biosynthesis; Carbohydrate Biosynthesis

Contained in: superpathway of dTDP-glucose-derived O-antigen building blocks biosynthesis

Contains: dTDP-L-rhamnose biosynthesis